Pathway figure: CBP-JMF: An Improved Joint Matrix Tri-Factorization Method for Characterizing Complex Biological Processes of Diseases
Paper: CBP-JMF: An Improved Joint Matrix Tri-Factorization Method for Characterizing Complex Biological Processes of Diseases. Bingbo Wang, et al. Front Genet. 2021;12:665416. PMC8103031, F3
Automatic matches of the figure's words to Homo sapiens gene names (unchecked): ERBB2, ERBB3, MYB, VAV2, RAC3, MAPKAPK2, PDK1, CDC25B

Caption: Part of complex biological processes luminal B and basal-like. The edges with checkmarks are the interactions that have been documented. (A) Luminal B's biological processes: luminal subtypes are driven by the estrogen/ER pathway. Among all nodes, ERBB2, ERBB3, and ESR1 are involved in the estrogen/ER pathway. (B) Basal-like's biological processes: basal-like subtype is driven by the deregulation of various signaling pathways (Notch, MAPK, FoxO signaling pathway, and Wnt/beta-catenin). Among all nodes, MAPKAPK2, CDC25B, CCNB1, CCNB2, PAK1, and STMN1 are known to exist in multiple signaling pathways.
